nuclear pore complex protein Nup85
KEGG ortholog K14304
Symbol: NUP85

[Pathways]
  Nucleocytoplasmic transport (map03013)
  Amyotrophic lateral sclerosis (map05014)

[Diseases]
  Nephrotic syndrome (H01657)

[Functional classification]
  KEGG Orthology (KO) > Brite Hierarchies > Protein families: genetic information processing > Messenger RNA biogenesis
  KEGG Orthology (KO) > Brite Hierarchies > Protein families: genetic information processing > Chromosome and associated proteins
  Messenger RNA biogenesis > Eukaryotic type > mRNA surveillance and transport factors > Transport factors > Nuclear pore complex
  Chromosome and associated proteins > Eukaryotic type > Centrosome formation proteins > Spindle formation proteins

[Genes in model organisms]
  Homo sapiens (human): NUP85
  Mus musculus (house mouse): Nup85
  Drosophila melanogaster (fruit fly): Nup75
  Caenorhabditis elegans (nematode): npp-2
  Saccharomyces cerevisiae (budding yeast): NUP85
  Arabidopsis thaliana (thale cress): AT4G32910
  Rattus norvegicus (rat): Nup85
  Danio rerio (zebrafish): nup85
  Schizosaccharomyces pombe (fission yeast): nup85
  Oryza sativa japonica (Japanese rice): 4326176

[Cross-references]
  GO: 0017056
  TC: 1.I.1.1

[References]
  Loiodice I et al. The entire Nup107-160 complex, including three new members, is targeted as one entity to kinetochores in mitosis. Mol Biol Cell 15:3333-44 (2004) doi:10.1091/mbc.E03-12-0878
  Orjalo AV et al. The Nup107-160 nucleoporin complex is required for correct bipolar spindle assembly. Mol Biol Cell 17:3806-18 (2006) doi:10.1091/mbc.E05-11-1061
  Cronshaw JM et al. Proteomic analysis of the mammalian nuclear pore complex. J Cell Biol 158:915-27 (2002) doi:10.1083/jcb.200206106
